Caption: One pathway by which dopamine D1-like receptors mediated the salicylate-induced GABAA receptor internalization was through the effect of PKC on spiral ganglion neurons. After SS increased the PKC-dependent phosphorylation at γ2 S327 by D1Rs, the internalization of GABAARs was increased through a clathrin/dynamin-dependent pathway, then the surface level of GABAARs was reduced, resulting in a weakened GABAAR-mediated response. PowerPoint 2020 (Microsoft, USA) was used for the creation of the figure.
Paper: Salicylate Induced GABAAR Internalization by Dopamine D1-Like Receptors Involving Protein Kinase C (PKC) in Spiral Ganglion Neurons. Jiangyuan Qin, et al. Med Sci Monit. 2021;27:e933278-1-e933278-13. PMC8532520, F6
Pathway figure: Salicylate Induced GABAAR Internalization by Dopamine D1-Like Receptors Involving Protein Kinase C (PKC) in Spiral Ganglion Neurons
